# Vardenafil hydrochloride (USP)
KEGG drug D09989

Properties:
  Formula: C23H32N6O4S. HCl
  Exact mass: 524.1973
  Mol weight: 525.06

Efficacy:
  Vasodilator, Impotence therapy, Phosphodiesterase V inhibitor

Targets:
  PDE5

Pathways of the targets:
  cGMP-PKG signaling pathway (hsa04022)

Metabolism:
  Enzyme: CYP3A4

Interactions:
  Drug interaction

Class:
  Cardiovascular agent
  DG01509  Phosphodiesterase V inhibitor
  Metabolizing enzyme substrate
  DG01633  CYP3A/CYP3A4 substrate
  DG02913  CYP3A4 substrate

Classification:
  Anatomical Therapeutic Chemical (ATC) classification > G GENITO URINARY SYSTEM AND SEX HORMONES > G04 UROLOGICALS > G04B UROLOGICALS > G04BE Drugs used in erectile dysfunction > G04BE09 Vardenafil
  Drug groups > Cardiovascular agent > DG01509  Phosphodiesterase V inhibitor > DG00487  Vardenafil
  Drug groups > Metabolizing enzyme substrate > DG01633  CYP3A/CYP3A4 substrate > DG02913  CYP3A4 substrate > DG00487  Vardenafil
  Target-based classification of drugs > Enzymes > Hydrolases (EC3) > Phosphodiesterases > PDE5
  New drug approvals in Europe [br08329.html] > European public assessment reports (EPAR) authorised medicine
  Drug metabolizing enzymes and transporters [br08309.html] > Drug metabolizing enzymes

Comment:
  Treatment of erectile dysfunction
  ATC code: G04BE09
  Chemical structure group: DG00487
  Product (DG00487): D03260<JP/US>

Cross-references:
  CAS: 224785-91-5
  PubChem: 135626710
  LigandBox: D09989
